Relations of Homo sapiens BOLL in Comparative Toxicogenomics Database, through Pathway Commons
This database curates links between chemicals and genes. Its gene-to-gene pairs are inferred by rule, often only because both genes are linked to the same chemical, so the cited papers may not show a direct effect.

BOLL is affected by 4,4'-sulfonyldiphenol [PMID 31601247]; CGP 52608 [PMID 28238834]; amiodarone [PMID 19774075]; benzo[a]pyrene [PMID 27901495]; bisphenol A [PMID 25181051, 29903210, 31715268, 35667523]; fulvestrant [PMID 31601247]; valproic acid [PMID 29154799].
BOLL is in a complex with RORA.